SynGO synapse annotation of Shank3
GO-CAM causal activity model. Organism: Mus musculus.
Rationale: Figure 5, Excitatory synapses in striatal neurons are impaired. Literal: "we characterized the intrinsic excitability of MSNs by measuring spike frequency in response to depolarizing steps of current injection. Delta4-22-/- MSNs showed enhanced excitability, compared with Delta4-22+/- and Delta4-22+/+ neurons (Fig. 5a), while no genotype difference was observed for resting membrane potential (Fig. 5b). Delta4-22-/- mice displayed a marked reduction in the frequency of spontaneous excitatory postsynaptic currents (sEPSCs) (Fig. 5c,d), consistent with decreased spine density and number of glutamatergic synapses on MSNs in these mice. In contrast, the mean sEPSC amplitude was not affected by Shank3 deficiency (Fig. 5e,f). We used high-frequency stimulation (HFS)-induced long-term depression (LTD) to probe synaptic plasticity. LTD was significantly reduced in Delta4-22-/- mice, compared with the Delta4-22+/+ and Delta4-22+/- mice (Fig. 5g). These results indicate that multiple aspects of synaptic function are impaired in Delta4-22-/- striatal neurons." "Golgi staining revealed that spine density in the striatum of Delta4-22-/+ mice was reduced, but not in the hippocampus (Fig. 5h,i). Electron microscopic examination showed that the postsynaptic density (PSD) was significantly shorter and thinner in striatal synapses of Delta4-22-/- compared with Delta4-22+/+ mice (Fig. 5j-l). There was a similar trend for smaller PSD structures in hippocampal and cortical synapses (data not shown for cortical synapses)." Figure 6 and Supplementary Figure 6b-g, the mGluR5-Homer scaffolds complex is altered in striatal medium spiny neurons (MSNs). Literal: "we examined synaptic proteins in PSD fractions from Delta4-22 striata and hippocampi (Supplementary Fig. 6b). Pan-SAPAP and SAPAP3 levels were decreased only in striatum, while GluN2A was reduced only in hippocampus (Supplementary Fig. 6b). The most prominent changes in Delta4-22-/- mice were for the Homer family proteins (Fig. 6a-c). Homer1b/c was markedly decreased (18% of +/+) in striatum and mildly reduced in hippocampus (77% of +/+) relative to Delta4-22+/+ mice. There was no significant change for Homer1a in either brain region. In the Delta4-22-/- mice, Homer2 was significantly decreased in both brain areas (48% of +/+ in striatum; and 78% of +/+ in hippocampus). Homer3 (the least abundant isoform) was undetectable in striatum, but was reduced in the Delta4-22-/- hippocampus (20% of +/+). Unexpectedly, we found that mGluR5 was substantially increased in striatum (165% of +/+), but not in Delta4-22-/- hippocampus. These results indicate region-specific alterations in PSD proteins in Delta4-22-/- brains, especially in the striatum." "The mRNA levels for Homer1a and Homer1b/c in Delta4-22-/- striatum and hippocampus were similar to +/+ controls (Fig. 6d). Although total Homer1b/c protein was slightly decreased in Delta4-22-/- striatum (Fig. 6e,f), this is unlikely to explain the drastic reduction of Homer1b/c in the PSD. Sub-fractionation studies revealed a marked increase of Homer1b/c in the cytosolic fraction from Delta4-22-/- striatum (379% of +/+), while that in the hippocampus was similar to controls (Fig. 6g,h). In contrast, striatal cytosolic mGluR5 was decreased (70% of +/+), with no genotype differences in the hippocampus (Fig. 6i). Homer1b/c was also examined in Delta4-9 mice. The decreased expression of Homer1b/c in the PSD and the cytosolic accumulation of this protein in Delta4-9-/- striatum were less prominent than in Delta4-22-/- mice (Supplementary Fig. 6c,d,f,h). The increase in cytosolic Homer1b/c in Delta4-22-/- striatum was confirmed by Homer1b/c immunostaining of striatal neurons (Fig. 6j). Similar changes were observed in the NAC but not in the hippocampus or neocortex (Supplementary Fig. 6e,g). Conversely, the co-localization of Homer1b/c with the presynaptic marker Bassoon was significantly decreased in Delta4-22-/- striatum, consistent with decreased Homer1b/c in the PSD (Fig. 6k,l). Homer 1b/c immunostaining completely overlapped with the neuronal marker NeuN (Supplementary Fig. 7g), but only partially overlapped in dopamine D1 receptor (D1R) labeled neurons (defined by D1-td-Tomato) (Supplementary Fig. 7h). Since the striatum is composed primarily of MSNs containing either D1Rs or D2Rs, our findings suggest that mGluR5-Homer scaffolds are likely altered in both D1R- and D2R-positive MSNs." Figure 7 Supplementary Fig. 7a-f, mGlu5 signaling is altered in striatal medium spiny neurons (MSNs) Literal: "To corroborate the increased mGluR5 in striatal PSDs, we immune-stained for mGluR5 and PSD-95 in striatal slices. Co-localization studies revealed their increased association in Delta4-22-/- mice (Fig. 7a,b), supporting the biochemical evidence for elevated mGluR5 in synapses. Using an antibody recognizing the extracellular domain of mGluR5, we found that that surface mGluR5s were unchanged in cortical-striatal neuronal co-cultures (Supplementary Fig. 7a-d). However, the ratio of surface to intracellular mGluR5 was reduced in Delta4-22-/- MSN dendrites but not in soma (Fig. 7c-e), suggesting a selectively increased intracellular pool of mGluR5. The aforementioned mislocalization of Homer1b/c and mGluR5 likely causes disruption of the mGluR5-Homer scaffold, and this is supported by the reduced interaction of Homer1b/c and mGluR5 in Delta4-22-/- striatum (Fig. 7f). To further test if mGluR5-mediated signalling was altered, we examined the phosphorylation state of several kinases in the mGluR5-mediated pathway from Delta4-22-/- striatal and hippocampal slices. (Fig. 7g). Under the baseline condition, levels of p-ERK1/2 and p-S6K were significantly elevated in Delta4-22-/- striatum, but not in hippocampus (Fig. 7h,i). Activation of mGluR5 with the selective group I metabotropic agonist (S)-3,5-dihydroxyphenylglycine (DHPG) enhanced levels of p-ERK1/2 and p-S6K in the striatum in both genotypes. However, the DHPG-induced increase (fold change) of ERK1/2 and S6K phosphorylation was less apparent in Delta4-22-/- striatum (Fig. 7k,l), suggesting a weaker ligand-dependent response for mGluR5. By contrast, there was no genotype difference in p-mTOR level in Delta4-22 striatum and hippocampus before or after DHPG treatment (Fig. 7j,m). Since mGluR5 signalling regulates protein synthesis in hippocampus, we also evaluated protein synthesis in Delta4-22-/- striatum. No genotype difference was observed (Supplementary Fig. 7e,f), though cell type-specific changes cannot be excluded. These results suggest that mGluR5 function may be enhanced at baseline, but the ligand-dependent response of mGluR5 is attenuated in the De4-22-/- striatum.". Experimental description: Knock out mouse for Shank3 was used: Literal from supplementary M&M (Fig. 1a and Supplementary Fig. 1b): "Generation of Shank3 Mice with Deletion of Exons 4-22 (Δe4-22) The targeting constructs were prepared using a previously described recombineering method 14.The 129/SvEv BAC clone (bMQ457K21) covering the Shank3 gene was first identified in silico using the Ensembl mouse genome browser (www.ensembl. org) and the clone was obtained from Geneservice Ltd, UK15. Shank3Δe4-22 mice were generated by a two-step targeting strategy using the Cre-loxP system. The first (5') construct inserted the loxP1 and loxP2 sites flanking exons 4-9 with a neomycin cassette. The second (3') construct inserted the loxP3 at a 3' site 5 kb-downstream of exon 22 with a puromycin cassette (Fig. 1a and Supplementary Fig. 1b)."

Annotated activities:
1. structural constituent of postsynaptic density, enabled by Shank3 [cell fractionation, confocal microscopy, electrophysiology assay, knockout, qualitative western immunoblotting: PMID 27161151]
   occurs in: glutamatergic synapse (part of striatum) [PMID 27161151]

Gene products: Shank3